MNXR124089: unspecific monooxygenase

Reaction: an organic molecule + a reduced flavin + O2 = an oxidized flavin + an alcohol + H2O
Not balanced or not checked.
EC numbers: 1.14.14.1 (unspecific monooxygenase)

The same reaction in each source database:
- MetaCyc UNSPECIFIC-MONOOXYGENASE-RXN: an organic molecule + a reduced [NADPH-hemoprotein reductase] + dioxygen => an alcohol + an oxidized [NADPH-hemoprotein reductase] + H2O
